Curated chemical-gene interactions, Comparative Toxicogenomics Database
Organism: Bos taurus

Interactions in context:
- the compound inhibits the reaction [Serotonin results in increased expression of CCND1 protein] (PMID 18621911)
- Phosphatidic Acids inhibits the reaction [the compound inhibits the reaction [Serotonin results in increased expression of CCND1 protein]] (PMID 18621911)
- the compound inhibits the reaction [Serotonin results in increased phosphorylation of and results in increased activity of MAPK1 protein] (PMID 18621911)
- the compound inhibits the reaction [Serotonin results in increased phosphorylation of and results in increased activity of MAPK3 protein] (PMID 18621911)
- the compound affects the folding of and affects the activity of PRSS1 protein (PMID 25906839)
- the compound inhibits the reaction [Serotonin results in increased phosphorylation of and results in increased activity of RPS6 protein] (PMID 18621911)
- the compound inhibits the reaction [Serotonin results in increased phosphorylation of and results in increased activity of RPS6KB1 protein] (PMID 18621911)

Compound: 1-Butanol (MeSH D020001)
